# ISL2
Type: protein
Organism: Homo sapiens
Identifier: Q96A47
Protein name: Insulin gene enhancer protein ISL-2

Curated causal relations that act on it:
1. LHX3 (LIM/homeobox protein Lhx3) up-regulates the activity of ISL2 by binding.
  Evidence (PMID 9452425; Homo sapiens, HEK-293 cell): a direct NLI-independent interaction between Lhx3 and the related proteins Isl1 and Isl2 was observed. The combinatorial expression of the LIM homeodomain proteins Isl1, Isl2, Lhx1, and Lhx3 in subsets of developing motor neurons correlates with the future organization of these neurons into motor columns with distinct innervation targets, implying a functional role for LIM homeodomain protein combinations in the specification of neuronal identity